Organism: Homo sapiens

Regulation collected from pathway and interaction resources:
TCF3 (Transcription factor E2-alpha) activates [this gene product] [ACSN, Cui2007, HINT, HPRD, IntAct, Lit-BM-17, NetPath, SPIKE, Wang; PMID 11708773, 11955436, 11967263, 12051714, 15181457, 15252039, 16940750, 17615296, 19751508, 22270359, 7542250, 8666229, 10915743, 19321746, 33961781, 35440621, 9242638, 11591653, 22354994, 26735018, 1922066]
TCF4 (Transcription factor 4) activates [this gene product] [ACSN, HINT, HPRD, IntAct, Lit-BM-17, SPIKE, Wang; PMID 11708773, 11955436, 11967263, 12051714, 15181457, 15252039, 16940750, 17615296, 19751508, 22270359, 7542250, 8666229, 16549780, 33961781, 8576241, 9242638, 9584154, 11591653, 25609649, 16189514, 8999959]
ARNT (Aryl hydrocarbon receptor nuclear translocator) activates [this gene product] [ACSN, Wang; PMID 10403805, 11566883, 11708773, 12080085, 12829734, 13130303, 15181457, 15252039, 15451019, 16887934, 17615296, 1823643, 7539918, 8943284, 9159130, 9278421, 9746763]
HIF1A (Hypoxia-inducible factor 1-alpha) activates [this gene product] [ACSN, Wang; PMID 10403805, 11566883, 11708773, 12080085, 12829734, 13130303, 15181457, 15252039, 15451019, 16887934, 17615296, 1823643, 7539918, 8943284, 9159130, 9278421, 9746763]
CTNNB1 (Catenin beta-1) activates [this gene product] [ACSN, Wang; PMID 11708773, 11955436, 11967263, 12051714, 15181457, 15252039, 16940750, 17615296, 19751508, 22270359, 7542250, 8666229]
CDK2 (Cyclin-dependent kinase 2) inhibits [this gene product] [CancerCellMap, HINT, HPRD, HPRD-phos, PhosphoPoint, PhosphoSite, REACH, SIGNOR, Sparser, iPTMnet, phosphoELM; PMID 9029153, 9372912, 14733935, 28122577]
DYRK1B (Dual specificity tyrosine-phosphorylation-regulated kinase 1B) inhibits [this gene product] [PhosphoSite, REACH, SIGNOR, Sparser, iPTMnet; PMID 26735018, 26756672, 32640193]
ARNT+HIF1A complex acts on [this gene product] [SPIKE; PMID 15252039]
ASB4 (Ankyrin repeat and SOCS box protein 4) inhibits [this gene product] [SIGNOR; PMID 24586788]
CCNA2+CDK2 complex inhibits [this gene product] [SIGNOR; PMID 9029153]
CCNE2+CDK2 complex inhibits [this gene product] [SIGNOR; PMID 9029153]
TCF7L2 (Transcription factor 7-like 2) activates [this gene product] [NetPath, Wang; PMID 11756408]
TP53 (Cellular tumor antigen p53) activates [this gene product] [SPIKE; PMID 16557594]
ZBTB16 (Zinc finger and BTB domain-containing protein 16) activates [this gene product] [SPIKE; PMID 19723763]
Signalling regulators without a cited paper, each activates [this gene product]: AKT1, GRK2, PIM1, PRKACA, SMAD1, SMAD4, SMAD5, SMAD9 [Wang]; DAB2 [Cui2007, Wang]
Signalling regulators without a cited paper, each inhibits [this gene product]: HDAC3, MAX, MYC [Wang]
MYC (Myc proto-oncogene protein) induces transcription of [this gene product] [DoRothEA-A, ExTRI, HTRI, HTRIdb, NTNU.Curated, RegNetwork, TRED, TRRUST, DoRothEA confidence A; PMID 12447693, 12545167, 12695333, 12824180, 18437010, 18483244]
TP53 (Cellular tumor antigen p53) induces transcription of [this gene product] [ExTRI, NTNU.Curated, TRRUST, DoRothEA confidence D; PMID 16557594, 18701504, 21608079]
CTNNB1 (Catenin beta-1) induces transcription of [this gene product] [NTNU.Curated, TFactS; PMID 11572874, 12095419]
GATA4 (Transcription factor GATA-4) induces transcription of [this gene product] [ExTRI, GEREDB, GOA, NTNU.Curated; PMID 17559079, 21330551]
HIF1A (Hypoxia-inducible factor 1-alpha) induces transcription of [this gene product] [ExTRI, FANTOM4, PAZAR, RegNetwork, TFactS, TFe, TRED, DoRothEA confidence A; PMID 11955624, 15252039]
AR (Androgen receptor) regulates transcription of [this gene product] [HTRIdb; PMID 20610535]
ARNT (Aryl hydrocarbon receptor nuclear translocator) regulates transcription of [this gene product] [PAZAR; PMID 15252039]
EGR1 (Early growth response protein 1) induces transcription of [this gene product] [ExTRI, NTNU.Curated, PAZAR, Pavlidis2021, ReMap, DoRothEA confidence B; PMID 17631285]
FLI1 (Friend leukemia integration 1 transcription factor) induces transcription of [this gene product] [FANTOM4, RegNetwork, TRED, TRRUST, DoRothEA confidence A; PMID 12447693]
FOXO1 (Forkhead box protein O1) induces transcription of [this gene product] [TFactS; PMID 16100571]
FOXO3 (Forkhead box protein O3) induces transcription of [this gene product] [TFactS; PMID 16100571]
FOXP3 (Forkhead box protein P3) regulates transcription of [this gene product] [HTRIdb; PMID 20554955]
HOXA10 (Homeobox protein Hox-A10) induces transcription of [this gene product] [GEREDB, TRRUST, DoRothEA confidence D; PMID 20565746]
HOXA9 (Homeobox protein Hox-A9) induces transcription of [this gene product] [GEREDB, TRRUST, DoRothEA confidence D; PMID 20565746]
MYCN (N-myc proto-oncogene protein) induces transcription of [this gene product] [ReMap, TRRUST, DoRothEA confidence B; PMID 12670915]
POU2AF1 (POU domain class 2-associating factor 1) induces transcription of [this gene product] [TRRUST, DoRothEA confidence D; PMID 24801987]
POU2F2 (POU domain, class 2, transcription factor 2) induces transcription of [this gene product] [HOCOMOCO, JASPAR, TRRUST, DoRothEA confidence C; PMID 24801987]
POU5F1 (POU domain, class 5, transcription factor 1) represses transcription of [this gene product] [JASPAR, NTNU.Curated, SIGNOR, TRRUST, DoRothEA confidence A; PMID 17068183]
RFX1 (MHC class II regulatory factor RFX1) induces transcription of [this gene product] [ExTRI, NTNU.Curated; PMID 17630394]
SMAD1 (SMAD family member 1) induces transcription of [this gene product] [KEGG, RegNetwork, TFactS, TRED, DoRothEA confidence A; PMID 20674548]
SMAD4 (SMAD family member 4) induces transcription of [this gene product] [ExTRI, GOA, KEGG, NTNU.Curated, ReMap, DoRothEA confidence B; PMID 21330551]
SMAD5 (SMAD family member 5) induces transcription of [this gene product] [TFactS; PMID 20674548]
SMAD9 (SMAD family member 9) induces transcription of [this gene product] [ARACNe-GTEx, KEGG, TFactS, DoRothEA confidence D; PMID 20674548]
TP63 (Tumor protein 63) represses transcription of [this gene product] [ExTRI, TRRUST, DoRothEA confidence D; PMID 21478550]
ZBTB16 (Zinc finger and BTB domain-containing protein 16) induces transcription of [this gene product] [TRRUST, DoRothEA confidence D; PMID 19723763]
ZBTB18 (Zinc finger and BTB domain-containing protein 18) represses transcription of [this gene product] [NTNU.Curated; PMID 22234186]
hsa-miR-103a-3p targets the mRNA of [this gene product] [miRTarBase; PMID 22848373]
hsa-miR-125b targets the mRNA of [this gene product] [miRecords; PMID 18056640]
hsa-miR-9 targets the mRNA of [this gene product] [miRTarBase; PMID 22848373]
Phosphorylation at Ser5 by CDK2 [HPRD, KEA, REACH, SIGNOR, Sparser, phosphoELM; PMID 9029153, 14733935, 28122577]
Phosphorylation at Thr27 by DYRK1B [PhosphoSite, REACH, SIGNOR, Sparser; PMID 26735018, 32640193]
Binding partners, no direction known: ADD1 [Cui2007, HPRD, SPIKE, Wang; PMID 10585876, 16189514]; AKR1C2 [Cui2007, Wang]; ASCL4 [HINT, HuRI, IntAct; PMID 33961781, 32296183]; ATF3 [Cui2007, Wang]; ELK1 [CancerCellMap, HPRD, NetPath, SPIKE, Wang; PMID 10022839, 11756408]; ELK3 [CancerCellMap, Cui2007, HPRD, NetPath, SPIKE, Wang; PMID 10022839]; ELK4 [CancerCellMap, Cui2007, HPRD, NetPath, SPIKE, Wang; PMID 10022839, 11134340]; GRB10 [Cui2007, Wang]; HES1 [Cui2007, HPRD, NetPath, SPIKE, Wang; PMID 11756408]; [this gene product] [HINT, HPRD, NetPath; PMID 10891368, 16549780, 23119064, 10022839, 10585876, 11034201, 11134340, 11756408, 11940648, 1922066, 9242638]; ID3 [Cui2007, Wang]; IFI16 [HPRD, NetPath, SPIKE, Wang; PMID 11940648]; LRIF1 [HPRD, SPIKE; PMID 16169070]; MSC [CancerCellMap, HPRD, SPIKE; PMID 11560778, 16189514]; MYF5 [Cui2007, HPRD, NetPath, SPIKE, Wang; PMID 9242638]; MYF6 [Cui2007, HPRD, NetPath, SPIKE, Wang; PMID 9242638]; MYOG [Cui2007, HPRD, NetPath, Wang; PMID 9242638]; NEDD9 [HPRD, Lit-BM-17; PMID 10502414]; PAX2 [Cui2007, HPRD, NetPath, SPIKE, Wang; PMID 11134340]; PAX5 [Cui2007, HPRD, NetPath, SPIKE, Wang; PMID 11134340]; PAX8 [Cui2007, HPRD, NetPath, SPIKE, Wang; PMID 11134340]; PDLIM5 [DIP, IntAct; PMID 16549780]; PKD2 [IntAct, TRIP; PMID 16311606]; RB1 [CancerCellMap, HINT, HPRD, NetPath, SPIKE, Wang; PMID 11034201, 7926730]; RBL1 [HPRD, NetPath, SPIKE, Wang; PMID 11034201]; RBL2 [BioGRID, HPRD, NetPath, SPIKE, Wang; PMID 16776654, 11034201]; SREBF1 [NetPath, SPIKE, Wang; PMID 10585876]; UNC119 [HPRD, SPIKE; PMID 16169070]; WNT1 [Cui2007, Wang]

Intercellular roles and location: intracellular
NetPath pathways: Inhibitor of differentiation (ID)

Target: ID2
Identifier: Q02363
Protein name: DNA-binding protein inhibitor ID-2